Ligand: PPADS
Type: synthetic organic

Targets:
1. P2X4 [P2rx4] (antagonist; pIC50 5.0; mouse; PMID 10694247)
2. P2X4 [P2RX4] (antagonist; pIC50 5.0; human; PMID 10694247)
3. P2Y13 receptor [P2RY13] (antagonist; pIC50 4.9; human; PMID 12815166)
4. P2Y1 receptor [P2RY1] (antagonist; pKi 5.2; human; PMID 12391289)
5. P2Y4 receptor [P2RY4] (antagonist, family selective; pEC50 2.0-5.0; human; PMID 18600475)
6. P2Y6 receptor [P2RY6] (antagonist, family selective; pKB 4.0; human; PMID 26519900)